Reaction: L-aspartate (MNXM1364497) [side 1] + fumarate (MNXM737340) [side 2] = L-aspartate (MNXM1364497) [side 2] + fumarate (MNXM737340) [side 1]
Mass and charge balanced. Transport between compartments.
Compounds:
- L-aspartate (MNXM1364497; chebi:29991), C4H6NO4, charge -1, SMILES [NH3+][C@@H](CC(=O)[O-])C(=O)[O-]
- fumarate (MNXM737340; chebi:29806), C4H2O4, charge -2, SMILES O=C([O-])/C=C/C(=O)[O-]

The same reaction in each source database:
- MetaCyc: L-aspartate [outside] + fumarate [inside] <=> L-aspartate [inside] + fumarate [outside]
- Rhea: fumarate(in) + L-aspartate(out) = fumarate(out) + L-aspartate(in)

Names: L-aspartate:fumarate antiport

Source identifiers: MetaCyc TRANS-RXN-379, Rhea 72459
MetaNetX MNXR165376
